SynGO synapse annotation of fsn-1
GO-CAM causal activity model. Organism: Caenorhabditis elegans.
Rationale: FSN-1 is expressed specifically in the nervous system in the nerve processes. At the synapse, FSN-1 is excluded from the active zone because it does not localize with active-zone protein UNC-10. It is present at some periactive zones because it resides adjacent to the vesicle region and partly overlaps with RPM-1, which is restricted to periactive zones. At GABAergic NMJs, FSN-1 is absent from the postsynaptic terminal.. Experimental description: In C.elegans
Gene products: fsn-1

Annotated activities:
1. activity of fsn-1 [confocal microscopy, immunodetection assay: PMID 15208641]
   occurs in: presynapse (part of neuromuscular junction) [PMID 15208641]